MNXR176671: RXN-13340.c

Reaction: CO2 + NH4(+) + protodeoxyviolaceinate = 2 2-iminio-3-(indol-3-yl)propanoate
Not balanced or not checked.
Compounds:
- CO2 (MNXM13; chebi:16526), CO2, charge 0, SMILES O=C=O
- NH4(+) (MNXM729302; chebi:28938), H4N, charge 1, SMILES [H][N+]([H])([H])[H]
- protodeoxyviolaceinate (MNXM97268; chebi:90907), C21H14N3O2, charge -1, SMILES O=C([O-])C1=C(C2=CNC3=C2C=CC=C3)C=C(C2=CNC3=C2C=CC=C3)N1
- 2-iminio-3-(indol-3-yl)propanoate (MNXM726420; chebi:59193), C11H10N2O2, charge 0, SMILES [NH2+]=C(CC1=CNC2=C1C=CC=C2)C(=O)[O-]

The same reaction in each source database:
- ModelSEED rxn23601 (RXN-13340.c): 2 2-imino-3-(indol-3-yl)propanoate = CO2 + NH3 + 2 H+ + protodeoxyviolaceinate
